Organism: Homo sapiens
Source: CORUM
Cell line: human renal proximal tubule cells (hRPTCs)
Purification: coimmunoprecipitation
Reference: PMID 25339698

Subunits (2):
- ADRA1A (adrenoceptor alpha 1A): Alpha-1A adrenergic receptor
- DRD1 (dopamine receptor D1): D(1A) dopamine receptor

Complex: ADRA1A-DRD1 complex
The homeostatic control of blood pressure hinges upon the delicate balance between prohypertensinogenic and antihypertensinogenic systems. D1-like dopamine receptors [dopamine D1 and D5 receptors (D1Rs and D5Rs, respectively)] and the alpha1A-adrenergic receptor (alpha1A-AR) are expressed in the renal proximal tubule and engender opposing effects on Na+ transport, i.e., natriuresis (via D1Rs and D5Rs) or antinatriuresis (via alpha1A-ARs) (PMID: 25339698).
Functions: G protein-coupled receptor signaling pathway; G protein-coupled dopamine receptor signaling pathway; regulation of blood pressure; renal sodium excretion; adrenergic receptor signaling pathway
Drugs: Long-term treatment with the D1R/D5R agonist fenoldopam resulted in decreased D1R and D5R expression but increased alpha1A-AR abundance in the plasma membrane. Short-term fenoldopam treatment stimulated the translocation of Na+/K+ ATPase from the plasma membrane to the cytosol that was partially reversed by an alpha1A-AR agonist, which by itself induced Na+/K+ ATPase translocation from the cytosol to the plasma membrane. Treatment with the D1R/D5R agonist fenoldopam enhanced the interaction between alpha1A-ARs and D1Rs or D5Rs (PMID: 25339698).
